COPS6 (COP9 signalosome subunit 6)
Homo sapiens, PhosphoSitePlus regulatory sites

Protein type: Cell cycle regulation
UniProt: Q7L5N1

Modified sites with a known effect (2):
- S60 phosphorylation: DHWIRMRsQEGRPVQ | domain JAB | function: protein stabilization; ubiquitination | process: cell growth, induced | note: phosphorylation of tis site stabilize COP56 , which in turn helps to stabilize E6AP protein/downregulates p53/promotes tumorigenesis; involved in p57 degradation; Akt phosphorylation of S60 reduced ubiquitination of COPS6. S60D mutant induces p53 degradation and enhances transformation. | PMID 23095642; 23421998; 26318036
- S148 phosphorylation: QVCEIIEsPLFLKLN | domain JAB | function: protein stabilization | process: carcinogenesis, induced; cell motility, induced; cell growth, induced | PMID 26267535
